RHEA:16149: nicotinamide phosphoribosyltransferase

Enzyme classification: EC 2.4.2.12, nicotinamide phosphoribosyltransferase
Equation: beta-nicotinamide D-ribonucleotide + diphosphate = 5-phospho-alpha-D-ribose 1-diphosphate + nicotinamide + H(+)
Left side:
- beta-nicotinamide D-ribonucleotide [NMN−]: CHEBI:14649; formula C11H14N2O8P, charge -1; SMILES NC(=O)c1ccc[n+]([C@@H]2O[C@H](COP(=O)([O-])[O-])[C@@H](O)[C@H]2O)c1
- diphosphate [diphosphate(3−)]: CHEBI:33019; formula HO7P2, charge -3; SMILES O=P([O-])([O-])OP(=O)([O-])O
Right side:
- 5-phospho-alpha-D-ribose 1-diphosphate [5-O-phosphonato-α-D-ribofuranosyl diphosphate(5−)]: CHEBI:58017; formula C5H8O14P3, charge -5; SMILES O=P([O-])([O-])OC[C@H]1O[C@H](OP(=O)([O-])OP(=O)([O-])[O-])[C@H](O)[C@@H]1O
- nicotinamide: CHEBI:17154; formula C6H6N2O, charge 0; SMILES NC(=O)c1cccnc1
- H(+) [hydron]: CHEBI:15378; formula H, charge 1; SMILES [H+]
Reaction SMILES (left to right): NC(=O)C1=C[N+]([C@@H]2O[C@H](COP(=O)([O-])[O-])[C@@H](O)[C@H]2O)=CC=C1.O=P([O-])([O-])OP(=O)([O-])O>>O=P([O-])([O-])OC[C@H]1O[C@H](OP(=O)([O-])OP(=O)([O-])[O-])[C@H](O)[C@@H]1O.NC(=O)C1=CC=CN=C1.[H+]
Status: approved, chemically balanced.
Gene Ontology function: GO:0047280 nicotinamide phosphoribosyltransferase activity
Cross-references: MetaCyc 2.4.2.12-RXN; KEGG R01271

Enzymes curated in Swiss-Prot (8 proteins, 8 organisms):
- Acinetobacter baylyi (strain ATCC 33305 / BD413 / ADP1): nadV, Nicotinamide phosphoribosyltransferase (Q6FDK2; physiological direction right-to-left; experimental; PMID:20926389)
- Mus musculus (Mouse): Nampt, Nicotinamide phosphoribosyltransferase (Q99KQ4; physiological direction right-to-left; experimental; PMID:12555668, PMID:15381699)
- Xanthomonas campestris pv. campestris (strain 8004): XC_0719, Nicotinamide phosphoribosyltransferase (A0A0H2X5R2; physiological direction right-to-left; experimental; PMID:38429435)
- Homo sapiens (Human): NAMPT, Nicotinamide phosphoribosyltransferase (P43490; physiological direction right-to-left; by similarity)
- Mycoplasmoides genitalium (strain ATCC 33530 / DSM 19775 / NCTC 10195 / G37) (Mycoplasma genitalium): MG037, Nicotinamide phosphoribosyltransferase (P47283; by similarity)
- Mycoplasmoides pneumoniae (strain ATCC 29342 / M129 / Subtype 1) (Mycoplasma pneumoniae): MPN_047, Nicotinamide phosphoribosyltransferase (P75067; by similarity)
- Rattus norvegicus (Rat): Nampt, Nicotinamide phosphoribosyltransferase (Q80Z29; physiological direction right-to-left; by similarity)
- Sus scrofa (Pig): NAMPT, Nicotinamide phosphoribosyltransferase (Q52I78; physiological direction right-to-left; by similarity)

Literature: PMID:38429435, PMID:12555668, PMID:16783377, PMID:37495196, PMID:16901503
